# tRNA modification GTPase MnmE (gene MNME, UniProt A1AHP0, HMDBP13541)

Organism: Escherichia coli APEC O1
EC: 3.6.-.-
Specific function: Exhibits a very high intrinsic GTPase hydrolysis rate. Involved in the addition of a carboxymethylaminomethyl (cmnm) group at the wobble position (U34) of certain tRNAs, forming tRNA-cmnm(5)s(2)U34.
Domains: MMR_HSR1 (PF01926), TrmE_N (PF10396), MnmE_helical (PF12631)

## Associated metabolites
Formyltetrahydrofolate

## Gene Ontology
Biological process: tRNA modification
Cellular component: cytoplasm
Molecular function: metal ion binding; GTPase activity; GTP binding

## References
PMID 17293413